Organism: Homo sapiens

Complexes listed under this subunit:
[this subunit] x2 [PDB; PDB:3b0o]
Lactose synthase complex: [this subunit] x2, B4GALT1 [ComplexPortal, PDB; PMID 14755292, 34125364; PDB:4L41, PDB:4l41]

Subunit: LALBA